MNXR150456: L-fucose:NAD+ 1-oxidoreductase

Reaction: NADH + L-fucono-1,5-lactone + H(+) = alpha-L-fucose + NAD(+)
Mass and charge balanced.
Compounds:
- NADH (MNXM10; chebi:57945), C21H27N7O14P2, charge -2, SMILES NC(=O)C1=CN([C@@H]2O[C@H](COP(=O)([O-])OP(=O)([O-])OC[C@H]3O[C@@H](N4C=NC5=C4N=CN=C5N)[C@H](O)[C@@H]3O)[C@@H](O)[C@H]2O)C=CC1
- L-fucono-1,5-lactone (MNXM16902; chebi:81457), C6H10O5, charge 0, SMILES C[C@@H]1OC(=O)[C@@H](O)[C@H](O)[C@@H]1O
- H(+) (MNXM1; mnx:PROTON), H, charge 1, SMILES [H+]
- alpha-L-fucose (MNXM1364298; chebi:42548), C6H12O5, charge 0, SMILES C[C@@H]1O[C@@H](O)[C@@H](O)[C@H](O)[C@@H]1O
- NAD(+) (MNXM8; chebi:57540), C21H26N7O14P2, charge -1, SMILES NC(=O)C1=CC=C[N+]([C@@H]2O[C@H](COP(=O)([O-])OP(=O)([O-])OC[C@H]3O[C@@H](N4C=NC5=C4N=CN=C5N)[C@H](O)[C@@H]3O)[C@@H](O)[C@H]2O)=C1
EC numbers: 1.1.1.107 (pyridoxal 4-dehydrogenase); 1.1.1.122 (D-threo-aldose 1-dehydrogenase)

The same reaction in each source database:
- KEGG R08926 (L-fucose:NAD+ 1-oxidoreductase): L-Fucose + NAD+ <=> L-Fucono-1,5-lactone + NADH + H+
- MetaCyc RXN-23962: L-fucopyranose + NAD+ => L-fucono-1,5-lactone + NADH + H+
- Rhea 81515: L-fucose + NAD(+) = L-fucono-1,5-lactone + NADH + H(+)
- SABIO-RK 7995: NAD+ + L-Fucose = NADH + H+ + L-Fucono-1,5-lactone
- ModelSEED rxn14044 (L-fucose:NAD+ 1-oxidoreductase; R08926): NAD + L-Fucose = NADH + H+ + L-Fucono-1,5-lactone
- VMH LFOR: Nicotinamide adenine dinucleotide + L-fucose => h + Nicotinamide adenine dinucleotide - reduced + L-Fucono-1,5-lactone
